S-adenosylmethioninamine biosynthesis in Salmonella enteritidis PT4 (strain P125109)

Class: Amine and polyamine biosynthesis

Sub-pathway: S-adenosylmethioninamine from S-adenosyl-L-methionine
Step 1 of 1: S-adenosylmethionine decarboxylase proenzyme, gene speD (SEN0170), UniProt B5R2R4, EC 4.1.1.50
  S-adenosyl-L-methionine + H(+) = S-adenosyl 3-(methylsulfanyl)propylamine + CO2 [RHEA:15981]
  Cofactors: pyruvate
  Evidence for the pathway: by sequence model
